Causal activity model. Organism: Danio rerio.

1. activity of fut8a [mutant phenotype: PMID 36611938]
   is causally upstream of or within skeletal muscle tissue development [mutant phenotype: PMID 36611938]

2. activity of fut8a [mutant phenotype: PMID 36611938]
   is causally upstream of or within N-glycan processing [mutant phenotype: PMID 36611938]

3. activity of fut8a [mutant phenotype: PMID 36611938]
   is causally upstream of or within sarcomerogenesis [mutant phenotype: PMID 36611938]

Gene products: fut8a

Model: skletal muscle development enabled by fut8a (D.rerio)